# SLC25A5
Organism: Homo sapiens

Complexes listed under this subunit:
- HT_DM_Cluster288: SLC25A5, SLC25A4, SLC25A6, CYP4F2, CYP4F8, CYP4F3, CYP4F22, SLC25A31, CYP4F11, CYP4F12 [Compleat; PMID 22036573]